Reaction: H+ + NADPH + O2 + 2-Acetylpyrrole <-> H2O + NADP+ + 1H-pyrrol-2-yl acetate (SABIO-RK)
MetaNetX Reaction: MNXR131163

Pseudomonas fluorescens: 4-hydroxyacetophenone monooxygenase (EC 1.14.13.84), hapE (Q93TJ5). Source: Substrate specificity and enantioselectivity of 4-hydroxyacetophenone monooxygenase (PMID 12514023).
  2-Acetylpyrrole + O2 + H+ + NADPH => H2O + NADP+ + 1H-pyrrol-2-yl acetate; cofactor FAD; rate law Michaelis-Menten; recombinant; pH 7.5, 30 °C; concentration(NADPH) 0.00025 M, kcat/Km(2-Acetylpyrrole) 2.8e+04 M^-1 s^-1, Km(2-Acetylpyrrole) 0.00033 ± 2e-05 M, concentration(2-Acetylpyrrole) 0 to 0.0033 M, kcat 9.4 ± 0.14 s^-1